Olfr17 (MGI:MGI:109148)
Organism: Mus musculus
Type: Gene Ontology causal activity model

Annotated activities:
- Or10a4 acts causally upstream of or within G protein-coupled receptor signaling pathway [sequence alignment: PMID 14611657]
- Or10a4 acts causally upstream of or within sensory perception of smell [sequence alignment: PMID 14611657]
- Or10a4 acts causally upstream of or within axon guidance [genetic interaction: PMID 21646512]
- Or10a4 has olfactory receptor activity [sequence alignment: PMID 14611657]
Other statements:
- Or10a4 (located in membrane) [sequence alignment: PMID 14611657]